HSP90AA1: innate immunity interactions
Curated in InnateDB. Organism: Homo sapiens.

APP interacts with HSP90AA1 (physical association). coimmunoprecipitation, brain, PMID 16049941; affinity chromatography technology, PMID 17317785
Complex of 16 interactors (physical association). pull down, epithelial cell, embryonic kidney cell line, PMID 21827211
Complex of 3 interactors (physical association). anti tag coimmunoprecipitation, epithelial cell, embryonic kidney cell line, PMID 17148781
Complex of 3 interactors (physical association). anti tag coimmunoprecipitation, kidney cell line, PMID 17435760
Complex of 3 interactors (physical interaction). coimmunoprecipitation, kidney cell line, PMID 16394098
Complex of 4 interactors (physical association). anti tag coimmunoprecipitation, PMID 15218035
HSP90AA1 interacts with AKT1 (physical association). anti tag coimmunoprecipitation, kidney cell line, PMID 10995457; affinity chromatography technology, PMID 12176997; affinity chromatography technology, PMID 10995457; affinity chromatography technology, PMID 12586360; affinity chromatography technology, PMID 21767636; affinity chromatography technology, PMID 15843522; affinity chromatography technology, PMID 16027165; coimmunoprecipitation, umbilical vein endothelial cell, PMID 12586360; coimmunoprecipitation, natural killer cell, lymphoma cell line, PMID 15843522
HSP90AA1 interacts with FKBP8 (physical association). anti tag coimmunoprecipitation, PMID 17024179; coimmunoprecipitation, epithelial cell, neuroblastoma cell line, PMID 17379601; affinity chromatography technology, PMID 17379601; affinity chromatography technology, PMID 17024179; affinity chromatography technology, PMID 21360678
HSP90AA1 interacts with KCNH2 (physical association). anti tag coimmunoprecipitation, kidney cell line, PMID 17569659; affinity chromatography technology, PMID 12775586; affinity chromatography technology, PMID 17569659; affinity chromatography technology, PMID 23963841
HSP90AA1 interacts with TOMM70A (physical association). anti tag coimmunoprecipitation, epithelial cell, embryonic kidney cell line, PMID 20628368; affinity chromatography technology, PMID 20628368
HSP90AA1 physically interacts with CDC37 (physical interaction). coimmunoprecipitation, kidney cell line, PMID 15647277; pull down, PMID 9685350
HSP90AA1 physically interacts with CHUK (physical interaction). coimmunoprecipitation, epithelial cell, colorectal adenocarcinoma cell line, PMID 16840786
HSP90AA1 physically interacts with IRAK1 (physical interaction). anti tag coimmunoprecipitation, kidney cell line, PMID 15647277
HSP90AA1 physically interacts with IRF3 (physical interaction). two hybrid, PMID 16394098; anti tag coimmunoprecipitation, kidney cell line, PMID 16394098; coimmunoprecipitation, kidney cell line, PMID 16394098; pull down, PMID 20628368
HSP90AA1 physically interacts with ITGB1BP2 (physical interaction). surface plasmon resonance, fibroblast, kidney cell line, PMID 18474241
HSP90AA1 physically interacts with NLRP3 (physical interaction). anti tag coimmunoprecipitation, kidney cell line, PMID 17435760
HSP90AA1 physically interacts with TBK1 (physical interaction). coimmunoprecipitation, kidney cell line, PMID 16394098; anti tag coimmunoprecipitation, kidney cell line, PMID 16394098
HSP90AA1 physically interacts with TOMM70A (physical interaction). pull down, PMID 20628368
IKBKB physically interacts with HSP90AA1 (physical interaction). coimmunoprecipitation, epithelial cell, colorectal adenocarcinoma cell line, PMID 16840786; coimmunoprecipitation, epithelial cell, cervical cancer cell line, PMID 11864612
IKBKG physically interacts with HSP90AA1 (physical interaction). coimmunoprecipitation, epithelial cell, cervical cancer cell line, PMID 11864612
IRF3 interacts with HSP90AA1 (physical association). anti tag coimmunoprecipitation, epithelial cell, embryonic kidney cell line, PMID 20628368; anti bait coimmunoprecipitation, epithelial cell, embryonic kidney cell line, PMID 20628368; affinity chromatography technology, PMID 16394098; affinity chromatography technology, PMID 20628368
ISG15 interacts with HSP90AA1 (physical association). affinity chromatography technology, PMID 16009940; unspecified method, epithelial cell, cervical cancer cell line, PMID 16009940
Ipo13 interacts with HSP90AA1 (physical association). two hybrid, PMID 27993670
NOD1 physically interacts with HSP90AA1 (physical interaction). anti tag coimmunoprecipitation, epithelial cell, breast adenocarcinoma cell line, PMID 17420470
SUGT1 physically interacts with HSP90AA1 (physical interaction). anti tag coimmunoprecipitation, squamous epithelial cell, laryngeal cancer cell, PMID 17466273; affinity chromatography technology, squamous epithelial cell, laryngeal cancer cell, PMID 17466273; solid phase assay, PMID 17466273; coimmunoprecipitation, epithelial cell, cervical cancer cell line, PMID 16501598; pull down, PMID 17466273; pull down, PMID 18818696; pull down, PMID 14761955; pull down, PMID 22869522
TBK1 interacts with HSP90AA1 (physical association). tandem affinity purification, PMID 14743216; anti tag coimmunoprecipitation, epithelial cell, embryonic kidney cell line, PMID 20628368; anti bait coimmunoprecipitation, epithelial cell, embryonic kidney cell line, PMID 20628368; affinity chromatography technology, PMID 16394098; affinity chromatography technology, PMID 20628368; affinity chromatography technology, PMID 22939624
TERT interacts with HSP90AA1 (physical association). affinity chromatography technology, PMID 12586360; affinity chromatography technology, PMID 15843522; affinity chromatography technology, PMID 20959453; affinity chromatography technology, PMID 19751963; coimmunoprecipitation, umbilical vein endothelial cell, PMID 12586360; coimmunoprecipitation, natural killer cell, lymphoma cell line, PMID 15843522
Ubiquitination reaction involving HSP90AA1 and UBB (ubiquitination reaction). ubiquitinase assay, T cell, T-lymphocyte cell line, PMID 24816145
YWHAE interacts with HSP90AA1 (physical association). anti tag coimmunoprecipitation, epithelial cell, embryonic kidney cell line, PMID 20462248